A KEGG ortholog group

Functional classification
KEGG Orthology (KO) > Brite Hierarchies > Protein families: metabolism > Peptidases and inhibitors
Enzymes > 3. Hydrolases > 3.4  Acting on peptide bonds (peptidases) > 3.4.24  Metalloendopeptidases > 3.4.24.58  this ortholog
Peptidases and inhibitors > Metallo peptidases > Family M12: astacin/adamalysin family

This ortholog is russellysin.
KEGG ortholog K20748
EC: 3.4.24.58

References
Chen HS et al. New insights into the functions and N-glycan structures of factor X activator from Russell's viper venom. FEBS J 275:3944-58 (2008) doi:10.1111/j.1742-4658.2008.06540.x
